# beta-cyclopiazonate dehydrogenase
EC 1.21.99.1
Class: Oxidoreductases > Catalysing the reaction X-H + Y-H = X-Y > With unknown physiological acceptors
Systematic name: beta-cyclopiazonate:acceptor oxidoreductase (cyclizing)
Also called: beta-cyclopiazonate oxidocyclase; beta-cyclopiazonic oxidocyclase; beta-cyclopiazonate:(acceptor) oxidoreductase (cyclizing)

## Reaction
  beta-cyclopiazonate + acceptor = alpha-cyclopiazonate + reduced acceptor

## Reactions in KEGG
  beta-Cyclopiazonate + Acceptor <=> Cyclopiazonic acid + Reduced acceptor (R04080)

## Substrates
  beta-cyclopiazonate; acceptor

## Products
  alpha-cyclopiazonate; reduced acceptor

## Comment
  A flavoprotein (FAD). Cytochrome c and various dyes can act as acceptor. Cyclopiazonate is a microbial toxin.

## Orthologs
  beta-cyclopiazonate dehydrogenase (CPAO, K15393)

## History
  EC 1.21.99.1 created 1976 as EC 1.3.99.9, transferred 2002 to EC 1.21.99.1

## References
  Edmondson DE et al. Structural elucidation and properties of 8alpha-(N1-histidyl)riboflavin: the flavin component of thiamine dehydrogenase and beta-cyclopiazonate oxidocyclase. Biochemistry 15:2937-45 (1976) PMID:8076
  Schabort JC and Potgeiter DJ. -cyclopiazonate oxidocyclase from Penicillium cyclopium. II. Studies on electron acceptors, inhibitors, enzyme kinetics, amino acid composition, flavin prosthetic group and other properties. Biochim Biophys Acta 250:329-45 (1971) PMID:5143340
